MNXR197138: aerobic 5,6-dimethylbenzimidazole synthase

Reaction: FMNH2 + O2 = dialurate + 5,6-dimethylbenzimidazole + H(+) + D-erythrose 4-phosphate
Mass and charge balanced.
Compounds:
- FMNH2 (MNXM1107623; chebi:57618), C17H21N4O9P, charge -2, SMILES CC1=C(C)C=C2C(=C1)NC1=C(NC(=O)NC1=O)N2C[C@H](O)[C@H](O)[C@H](O)COP(=O)([O-])[O-]
- O2 (MNXM735438; chebi:15379), O2, charge 0, SMILES O=O
- dialurate (MNXM1363699; chebi:140629), C4H3N2O4, charge -1, SMILES O=C1NC(=O)[C-](O)C(=O)N1
- 5,6-dimethylbenzimidazole (MNXM1531; chebi:15890), C9H10N2, charge 0, SMILES CC1=C(C)C=C2NC=NC2=C1
- H(+) (MNXM1; mnx:PROTON), H, charge 1, SMILES [H+]
- D-erythrose 4-phosphate (MNXM258; chebi:16897), C4H7O7P, charge -2, SMILES O=C[C@H](O)[C@H](O)COP(=O)([O-])[O-]
EC numbers: 1.13.11.79 (aerobic 5,6-dimethylbenzimidazole synthase)

The same reaction in each source database:
- Rhea 27345: FMNH2 + O2 = dialurate + 5,6-dimethylbenzimidazole + D-erythrose 4-phosphate + H(+)
